Pathway figure: CK1E’s role in the Wnt/Beta-catenin signaling pathway
Paper: In Silico Identification of 2,4-Diaminopyrimidine-Based Compounds as Potential CK1ε Inhibitors. Axel A. Sánchez-Álvarez, et al. Pharmaceuticals (Basel). 2025 May;18(5). PMC12114667, F1
Possible Homo sapiens genes, matched automatically to the figure's text: MYC, CTNNB1, APC, CCND1, SNAI1, SNAI2, VSNL1, BIRC5

Caption: Schematic representation of CK1ε’s role in the Wnt/β-catenin signaling pathway. Proteins are represented as ellipses, with CK1ε highlighted by a distinct shape. Target genes are represented as green rectangles. ATP and a competitive inhibitor are shown as yellow and red circles, respectively. Solid arrows indicate downstream signaling effects. Dashed arrows represent cellular outcomes resulting from the regulation of target genes
